Xylose metabolic pathways in microorganisms
Activation of an Otherwise Silent Xylose Metabolic Pathway in Shewanella oneidensis. Ramanan Sekar, et al. Appl Environ Microbiol. 2016 Jul 1;82(13):3996-4005. PMC4907192, F1

Xylose metabolic pathways in microorganisms. Solid blue, Weimberg pathway; dashed blue, Dahms pathway; solid red, isomerase pathway; solid green, oxidoreductase pathway.
